Organisms with evidence: Escherichia coli str. K-12 substr. MG1655, Arabidopsis thaliana
Source: MetaCyc

Steps:
1. β-D-ribopyranose <=> β-D-ribofuranose (EC 5.4.99.62)
   enzyme: D-ribose pyranase [Escherichia coli], encoded by rbsD (b3748), fucU (b2804); located in cytosol
2. D-ribofuranose + ATP => D-ribofuranose 5-phosphate + ADP + H+ (EC 2.7.1.15)
   enzyme: ribokinase [Escherichia coli], encoded by rbsK (b3752); cofactors: K+, Mg2+; activated by phosphate; located in cytosol
   enzyme: ribokinase [Arabidopsis thaliana], encoded by RBSK (At1g17160); cofactors: Mg2+, K+; inhibited by ATP (competitive); located in plastid stroma

Genes (4): rbsD, fucU, rbsK, RBSK

Pathway name: ribose phosphorylation

Identifier: RIBOKIN-PWY
Synonyms: ribose catabolism
Pathway class: Sugar Degradation
Linked pathways: D-ribofuranose 5-phosphate -> pentose phosphate pathway (non-oxidative branch) I -> PRPP biosynthesis
Expected taxonomic range: Bacteria; Archaea
Key reactions: D-ribose pyranase
